Compound: 7alpha,12alpha-Dihydroxy-5beta-cholestan-3-one
KEGG compound C05453
Also called: 5beta-Cholesten-7alpha,12alpha-diol-3-one

[Properties]
* Formula: C27H46O3
* Exact mass: 418.3447
* Mol weight: 418.65

[Reactions]
* 7alpha,12alpha-Dihydroxy-5beta-cholestan-3-one + NADP+ <=> 4-Cholesten-7alpha,12alpha-diol-3-one + NADPH + H+ (R04823, EC 1.3.1.3)
* 3alpha,7alpha,12alpha-Trihydroxy-5beta-cholestane + NAD+ <=> 7alpha,12alpha-Dihydroxy-5beta-cholestan-3-one + NADH + H+ (R04824, EC 1.1.1.50)
* 3alpha,7alpha,12alpha-Trihydroxy-5beta-cholestane + NADP+ <=> 7alpha,12alpha-Dihydroxy-5beta-cholestan-3-one + NADPH + H+ (R04825, EC 1.1.1.50)

[Pathways]
* Primary bile acid biosynthesis (map00120)
* Metabolic pathways (map01100)

[Modules]
* Bile acid biosynthesis, cholesterol => cholate/chenodeoxycholate (M00104)

[Classification]
* Lipids > ST  Sterol lipids > ST04 Bile acids and derivatives > ST0403 C27 bile acids, alcohols, and derivatives

[Cross-references]
* PubChem: 7815
* ChEBI: 2288
* LIPIDMAPS: LMST04030113
* NIKKAJI: J2.755.946H
